FOXP3
Organism: Homo sapiens

Complexes listed under this subunit:
1. NFATC2 x2, FOXP3 x4 [PDB; PDB:3qrf]
2. FOXP3 transcription factor homodimer: FOXP3 x2 [ComplexPortal, PDB; PMID 21458306, 14755292, 25567984, 35926508; PDB:4wk8, PDB:2A07, PDB:4WK8]